Roles and Mechanisms of Dipeptidyl Peptidase 4 Inhibitors in Vascular Aging
Roles and Mechanisms of Dipeptidyl Peptidase 4 Inhibitors in Vascular Aging. Fen Cao, et al. Front Endocrinol (Lausanne). 2021;12:731273. PMC8416540, F2

The mechanisms of DPP4 inhibitors in vascular aging and vascular aging-related diseases. DPP4 inhibitors play a beneficial effect in vascular aging not only through multiple cellular mechanisms, including improving ECs function, increasing EPCs count, mediating the process of monocyte attachment and decreasing VSMCs proliferation, but also through complex molecular mechanisms, including AP-I and NF-KB signaling, SDF-1α/CXCR4 axis and Akt/AMPK signaling pathway. Thereby preventing vascular aging-related diseases, compassing AS, hypertension, heart failure, dyslipidemia, neurodegenerative diseases and cerebrovascular diseases, psychological diseases. Arrows indicate stimulatory relationships, indicates inhibitory signal. AP-1, activator protein 1; NF-κB, nuclear factor kappaB; SDF-1, stromal cell- derived factor-1α; CXCR4, C-X-C chemokine receptor type-4; Akt, v-akt murine thymoma viral oncogene homologue; MAPK, mitogen-activated protein kinase; ECs, endothelial cells; VSMCs, vascular smooth muscle cells; EPCs, endothelial progenitor cell; AS, atherosclerosis. Arrows indicate stimulatory relationship, non-arrows indicate inhibitory signal.

Text mining of the figure suggests these Mus musculus genes: Ecs, Cxcr4, Dpp4
